nicotinate-nucleotide-dimethylbenzimidazole phosphoribosyltransferase (EC 2.4.2.21): catalytic mechanism

Nicotinate mononucleotide:5,6- dimethylbenzimidazole (DMB) phosphoribosyltransferase (CobT) is crucial in the synthesis of alpha-ribose-5'-phosphate, a precursor to the lower ligand of colbamin. The biosynthesis of colbamin requires more than 25 committed enzymes, and the biosynthetic pathway has received much interest because of its complexity. Colbamin synthesis is also of interest in evolutionary biology because of its utilisation by early forms of bacteria and Archaea. The enzyme has also been shown to act on benzimidazole, and the clostridial enzyme acts on adenine to form 7-alpha-D-ribosyladenine 5'-phosphate.
Reference protein: Nicotinate-nucleotide--dimethylbenzimidazole phosphoribosyltransferase, cobT (Q05603) of Salmonella typhimurium (strain LT2 / SGSC1412 / ATCC 700720)
Reaction: nicotinate D-ribonucleotide(2-) (CHEBI:57502) + 5,6-dimethylbenzimidazole (CHEBI:15890) => nicotinate (CHEBI:32544) + alpha-ribazole 5'-phosphate(2-) (CHEBI:57918) + hydron (CHEBI:15378)

Catalytic residues:
- Glu317 (Glu317 in PDB 1d0s chain A, CATH 3.40.50.10210): activator, hydrogen bond acceptor, proton acceptor, unknown
- Glu174 (Glu174 in PDB 1d0s chain A, CATH 3.40.50.10210): electrostatic stabiliser, unknown

Mechanism proposal 1 (rating 2 of 3): The carboxylate side chain of Glu317 acts as a catalytic base, abstracting the proton of the N3 of DMB, whereupon the N1 atom attacks the C1' carbon of ribose with concerted displacement of the nicotinate ring. This leads to the direct displacement reaction, with a inversion of configuration of the carbon centre.
Step 1. The N1 of dimethylbenzimidazole initiates a nucleophilic attack on the C1 of the nicotinate D-ribonucleotide in a substitution reaction, eliminating nicotinate.
Chemical components: overall product formed, bimolecular nucleophilic substitution, proton transfer, overall reactant used, rate-determining step
References: The Three-Dimensional Structures of Nicotinate Mononucleotide:5,6-Dimethylbenzimidazole Phosphoribosyltransferase (CobT) fromSalmonella typhimuriumComplexed with 5,6-Dimethybenzimidazole and Its Reaction Products Determined to 1.9 Å Resolution†,‡ (PMID:10587435); Cobamide Structure Depends on Both Lower Ligand Availability and CobT Substrate Specificity (PMID:24055007); Functional Analysis of the Nicotinate Mononucleotide:5,6-Dimethylbenzimidazole Phosphoribosyltransferase (CobT) Enzyme, Involved in the Late Steps of Coenzyme B12 Biosynthesis in Salmonella enterica (PMID:19880598); Structural Investigation of the Biosynthesis of Alternative Lower Ligands for Cobamides by Nicotinate Mononucleotide: 5,6-Dimethylbenzimidazole Phosphoribosyltransferase from Salmonella enterica (PMID:11441022); The cobT gene of Salmonella typhimurium encodes the NaMN: 5,6-dimethylbenzimidazole phosphoribosyltransferase responsible for the synthesis of N1-(5-phospho-alpha-D-ribosyl)-5,6-dimethylbenzimidazole, an intermediate in the synthesis of the nucleotide loop of cobalamin. (PMID:8206834); Dissecting cobamide diversity through structural and functional analyses of the base-activating CobT enzyme of Salmonella enterica (PMID:24121107); Capture of a Labile Substrate by Expulsion of Water Molecules from the Active Site of Nicotinate Mononucleotide:5,6-Dimethylbenzimidazole Phosphoribosyltransferase (CobT) from Salmonella enterica (PMID:12101181)

Mechanism proposal 2 (rating 2 of 3): Mutagenesis experiments indicate the importance of Glu174 and Glu317 in positioning the substrate and stabilising the active site. This differs from the other mechanism proposal in which Glu317 acts as a general base catalyst. However, the in vitro enzymatic assays to support this non-catalytic role conclusion were done at pH10, far from the physiological pH so caution should be taken when deciding between the two mechanisms. Regardless, nucleophilic attack occurs from N1 dimethylbenzimidazole on C1 of nicotinate D-ribonucleotide, releasing the nicotinate. Dimethylbenzimidazole product needs to be deprotonated to form the final product, N1-(5-phospho-alpha-D-ribosyl)-5,6-dimethylbenzimidazole (and nicotinate).
Step 1. The N1 of dimethylbenzimidazole initiates a nucleophilic attack on the C1 of the nicotinate D-ribonucleotide in a substitution reaction, eliminating nicotinate.
Step 2. N3 on Dimethylbenzimidazole is deprotonated by a water molecule.
Chemical components: inferred reaction step, overall product formed, bimolecular nucleophilic substitution, overall reactant used, proton transfer
References: Dissecting cobamide diversity through structural and functional analyses of the base-activating CobT enzyme of Salmonella enterica (PMID:24121107)
